# TDRD1
Type: protein
Organism: Homo sapiens
Identifier: Q9BXT4
Protein name: Tudor domain-containing protein 1

Curated causal relations that act on it:
- ERG (Transcriptional regulator ERG) increases the expression of TDRD1 by transcriptional regulation (indirect).
  Evidence (PMID 23555854; Homo sapiens, prostate cancer cell line): we report that ERG and TDRD1 are co-expressed in human prostate cancers and we provide a mechanistic explanation for the observed co-expression. We demonstrate that ERG activates TDRD1 transcription by inducing loss of DNA methylation at the TDRD1 promoter-associated CpG island.
  Evidence (PMID 23319146; Homo sapiens, VCaP cell): In the prostate cancer cell line VCaP, downregulation of ERG by shRNA lead to a lower expression level of TDRD1 and resulted in a decreased activity of the TDRD1 promoter.